h2af1al (ZFIN:ZDB-GENE-160922-1)
GO-CAM causal activity model. Organism: Danio rerio.

Annotated activities:
- h2af1al acts causally upstream of or within regulation of mitotic cell cycle, embryonic [mutant phenotype: PMID 23946537]
Other statements:
- h2af1al (located in nucleus) [direct assay: PMID 23946537]